Pathway figure: Possible cellular mechanisms involved in calycopterin-induced apoptosis in HepG2 cells
Paper: Anticancer effect of calycopterin via PI3K/Akt and MAPK signaling pathways, ROS-mediated pathway and mitochondrial dysfunction in hepatoblastoma cancer (HepG2) cells. Mohammad Ali Esmaeili, et al. Mol Cell Biochem. ;397(1-2):17-31. PMC5868363, Fig. 11
Automatic matches of the figure's words to Homo sapiens gene names (unchecked): BAX, BCL2, APAF1

Caption: Possible cellular mechanisms involved in calycopterin-induced apoptosis in HepG2 cells. Calycopterin triggers ROS and NO production, which induces mitochondrial oxidative/nitrative stress and inhibits the PI3K/Akt pathway, and the subsequent release of cytochrome c followed by caspase-3 activation and apoptosis. The PI3K/Akt pathway indicated by thick arrows promotes ROS and NO generation and is involved in mitochondria-mediated apoptosis via increasing Bax and decreasing Bcl-2 protein expression
